Tnpo3: innate immunity interactions
Curated in InnateDB. Organism: Mus musculus.

Eed physically associates with Tnpo3 (physical association). coimmunoprecipitation, stem cell, embryo, PMID 24457600